Neoxanthin biosynthesis in Solanum tuberosum (Potato)

Class: Carotenoid biosynthesis

Member: Neoxanthin synthase, chloroplastic, gene NXS, UniProt Q9M424, EC 5.3.99.9
  all-trans-violaxanthin = all-trans-neoxanthin [RHEA:10128] PMID:11094161
  Location: Plastid, chloroplast
